# PCDHGA2 protein (gene PCDHGA2, UniProt A5D7Q6, BMDBP02825)

Organism: Bos taurus
Type: enzyme
General function: Involved in calcium ion binding

## Associated metabolites
Calcium